Reaction: NADH (MNXM10) + scyllo-inosose (MNXM1102164) + H(+) (MNXM1) = myo-inositol (MNXM1105941) + NAD(+) (MNXM8)
Mass and charge balanced.

The same reaction in each source database:
- KEGG: myo-Inositol + NAD+ <=> 2,4,6/3,5-Pentahydroxycyclohexanone + NADH + H+
- MetaCyc: myo-inositol + NAD+ <=> scyllo-inosose + NADH + H+
- Rhea: myo-inositol + NAD(+) = scyllo-inosose + NADH + H(+)
- ModelSEED: NAD + L-Inositol = NADH + H+ + 2-Inosose

Names: myo-inositol:NAD+ 2-oxidoreductase; myo-Inositol:NAD+ 2-oxidoreductase; R01183; inositol 2-dehydrogenase
EC numbers: 1.1.1.18 (inositol 2-dehydrogenase)
Source identifiers: KEGG R01183, MetaCyc MYO-INOSITOL-2-DEHYDROGENASE-RXN, Rhea 16949, ModelSEED rxn00879
MetaNetX MNXR189677
